Cytochrome P450 81F2 (CYP81F2, UniProt Q9LVD6)

Organism: Arabidopsis thaliana
EC: 1.14.-.-

Function
Involved in indole glucosinolate biosynthesis. Catalyzes hydroxylation reactions of the glucosinolate indole ring. Converts indol-3-yl-methylglucosinolate (I3M) to 4-hydroxy-indol-3-yl-methylglucosinolate (4OH-I3M) and/or 1-hydroxy-indol-3-yl-methylglucosinolate (1OH-I3M) intermediates. These hydroxy intermediates are converted to 4-methoxy-indol-3-yl-methylglucosinolate (4MO-I3M) and 1-methoxy-indol-3-yl-methylglucosinolate (1MO-I3M) by indole glucosinolate methyltransferase 1 and 2 (IGMT1 and IGMT2) (PubMed:21317374). Contributes to defense against the green peach aphid (Myzus persicae), a generalist phloem-feeding herbivore (PubMed:19293369). Required for the biosynthesis of antifungal indole glucosinolate metabolites (PubMed:19095900, PubMed:20605856, PubMed:20408997, PubMed:21317374). Required for the pathogen-induced accumulation of 4MO-I3M, which in turn is activated by the atypical BGLU26/PEN2 myrosinase (PubMed:19095900). Required for the biosynthesis of Trp-derived antifungal compounds and non-host resistance to the necrotrophic fungal pathogen Plectosphaerella cucumerina (PubMed:20408997). Required for resistance to the non-adapted fungal pathogen Colletotrichum gloeosporioides (PubMed:20605856).

Reactions catalysed
Glucobrassicin => 4-hydroxy-3-indolylmethyl-glucosinolate